MNXR193302: 3-oxoacyl-[acyl-carrier-protein] reductase

Reaction: a (3R)-3-hydroxy-9-methyldecanoyl-[acp] + NADP(+) = a 9-methyl-3-oxodecanoyl-[acp] + H(+) + NADPH
Mass and charge balanced.
EC numbers: 1.1.1.100 (3-oxoacyl-[acyl-carrier-protein] reductase)

The same reaction in each source database:
- MetaCyc RXN-21655: a (3R)-3-hydroxy-9-methyldecanoyl-[acp] + NADP+ <= a 9-methyl-3-oxodecanoyl-[acp] + NADPH + H+
